Ajugose (cpd05156) in ModelSEED biochemistry

formula C36H62O31, charge 0, mass 990.0; SMILES OC[C@H]1O[C@H](OC[C@H]2O[C@H](OC[C@H]3O[C@H](OC[C@H]4O[C@H](OC[C@H]5O[C@H](O[C@]6(CO)O[C@H](CO)[C@@H](O)[C@@H]6O)[C@H](O)[C@@H](O)[C@@H]5O)[C@H](O)[C@@H](O)[C@H]4O)[C@H](O)[C@@H](O)[C@H]3O)[C@H](O)[C@@H](O)[C@H]2O)[C@H](O)[C@@H](O)[C@H]1O; InChIKey NCIHJQNXRKJRMJ-HKJJPIHFSA-N

Synonyms: alpha-D-Galp-(1->6)-alpha-D-Galp-(1->6)-alpha-D-Galp-(1-6)-alpha-D-Galp-(1->6)-alpha-D-Glcp-(1->2)-beta-D-Fruf; alpha-Galactosyl-(1-6)-alpha-galactosyl-(1-6)-alpha-galactosyl-(1- 6)-alpha-galactosyl-(1-6)-alpha-glucosyl-(1-2)-beta-fructose; alpha-Galactosyl-(1-6)-alpha-galactosyl-(1-6)-alpha-galactosyl-(1-6)-alpha-galactosyl-(1-6)-alpha-glucosyl-(1-2)-beta-fructose

KEGG C08238; MetaCyc CPD-8066

Formed in:
- H2O [inside] + ATP [inside] + Ajugose [outside] => ADP [inside] + Phosphate [inside] + H+ [inside] + Ajugose [inside] (rxn18563, EC 3.6.3.18)
- 2 Verbascose <=> Stachyose + Ajugose (rxn24751, EC 2.4.1.-)
- Galactinol + Verbascose <=> L-Inositol + Ajugose (rxn24754, EC 2.4.1.-)
- Ajugose [outside] <=> Ajugose [inside] (rxn29426)
- H+ [outside] + Ajugose [outside] <=> H+ [inside] + Ajugose [inside] (rxn29595)